Links between Breast and Thyroid Cancer: Hormones, Genetic Susceptibility and Medical Interventions
Links between Breast and Thyroid Cancer: Hormones, Genetic Susceptibility and Medical Interventions. Man Lu, et al. Cancers (Basel). 2022 Oct;14(20):5117. PMC9600751, F3

Estrogen non-genomic signaling pathway and estrogen-induced ROS generation in thyrocyte. The non-genomic signaling of E2 occurs via the membrane-bound receptor mER, which stimulates activation of the MAP kinase and the PI3 kinase signaling pathways (left). Due to the chromosomal rearrangement of the tyrosine kinase receptor TRKA, PET/PTC genes, BRAF gene, and RAS gene mutation, aberrant activation of the tyrosine kinase pathway occurs. Additionally, the PI3K AKT pathway may also be abnormally activated by mutational inactivation of PTEN. E2 stimulates these pathways []. In addition, E2 stimulates NOX4 to product ROS, as well as generates ROS through its own metabolization []. NOX4 located in the plasma membrane, endoplasmic reticulum, and nuclear membrane. ROS is able to reach nuclear, then promote some alterations which help thyroid carcinogenesis. DUOX: dual oxidase; E2: estrogen; NOX4: NAPDH oxidase 4; ROS: reactive oxygen species; TPO: thyroperoxidase.

Possible Homo sapiens genes, matched automatically to the figure's text: PTEN, MTOR, RET, BRAF, NOX4, TPO
